Caption: Carotenoid biosynthetic pathway.
Paper: Carotenoid accumulation in orange-pigmented Capsicum annuum fruit, regulated at multiple levels. Laura Rodriguez-Uribe, et al. J Exp Bot. 2012 Jan;63(1):517-526. PMC3245482, F1
Pathway figure: Carotenoid biosynthetic pathway
